# MlnR regulon

Organism: Ralstonia metallidurans CH34
Source: RegPrecise 3
Regulator type: Transcription factor
Size: 5 genes in 1 operons
Method: comparative genomics reconstruction; positions are relative to the first gene's start codon

Regulated operons:
- mlnR-matA-h16_A2980-h16_A2979-matB. Site: TTATTCATAATTATGAATTA at -63 (score 6.7). Genes: mlnR (Rmet_2798): Transcriptional regulator of malonate metabolism, GntR family; matA (Rmet_2797): Malonyl-CoA decarboxylase; h16_A2980 (Rmet_2796): putative exported protein; h16_A2979 (Rmet_2795): methylmalonyl CoA decarboxylase/enoyl-CoA hydratase/isomerase; matB (Rmet_2794): Malonyl-CoA ligase (EC 6.2.1.3).

Biological process: Malonate metabolism
Regulator family: GntR/Others
Regulator locus tag: Rmet_2798
Regulog: MlnR - Ralstonia
